MNXR151986: reaction in the MetaNetX namespace

Reaction: an oxidized c-type cytochrome (MNXM230) [side 1] + e(-) (MNXM861) [side 2] = a reduced c-type cytochrome (MNXM731959) [side 1]
Not balanced or not checked. Transport between compartments.

The same reaction in each source database:
- MetaCyc RXN-15815: an oxidized c-type cytochrome [outside] + E- [inside] => a reduced c-type cytochrome [outside]
